Organism: Nitratidesulfovibrio vulgaris (strain DSM 19637 / Miyazaki F) (Desulfovibrio vulgaris)

Sub-pathway: N-acetyl-alpha-D-glucosamine 1-phosphate from alpha-D-glucosamine 6-phosphate (route II)
Step 2 of 2: Bifunctional protein GlmU, gene glmU (DvMF_1181), UniProt B8DKH2, EC 2.7.7.23, 2.3.1.157
  alpha-D-glucosamine 1-phosphate + acetyl-CoA = N-acetyl-alpha-D-glucosamine 1-phosphate + CoA + H(+) [RHEA:13725]
  N-acetyl-alpha-D-glucosamine 1-phosphate + UTP + H(+) = UDP-N-acetyl-alpha-D-glucosamine + diphosphate [RHEA:13509]
  Cofactors: Mg(2+)
  Location: Cytoplasm
  Evidence for the pathway: by sequence model

Sub-pathway: UDP-N-acetyl-alpha-D-glucosamine from N-acetyl-alpha-D-glucosamine 1-phosphate
Step 1 of 1: Bifunctional protein GlmU, gene glmU (DvMF_1181), UniProt B8DKH2, EC 2.7.7.23, 2.3.1.157
  alpha-D-glucosamine 1-phosphate + acetyl-CoA = N-acetyl-alpha-D-glucosamine 1-phosphate + CoA + H(+) [RHEA:13725]
  N-acetyl-alpha-D-glucosamine 1-phosphate + UTP + H(+) = UDP-N-acetyl-alpha-D-glucosamine + diphosphate [RHEA:13509]
  Cofactors: Mg(2+)
  Location: Cytoplasm
  Function: Catalyzes the last two sequential reactions in the de novo biosynthetic pathway for UDP-N-acetylglucosamine (UDP-GlcNAc). The C-terminal domain catalyzes the transfer of acetyl group from acetyl coenzyme A to glucosamine-1-phosphate (GlcN-1-P) to produce N-acetylglucosamine-1-phosphate (GlcNAc-1-P), which is converted into UDP-GlcNAc by the transfer of uridine 5-monophosphate (from uridine 5-triphosphate), a reaction catalyzed by the N-terminal domain.
  Evidence for the pathway: by sequence model

Pathway: UDP-N-acetyl-alpha-D-glucosamine biosynthesis (nucleotide-sugar biosynthesis) in Nitratidesulfovibrio vulgaris (strain DSM 19637 / Miyazaki F) (Desulfovibrio vulgaris).
